Relations of Homo sapiens ENTPD3 in HumanCyc, through Pathway Commons
Pathway Commons derived these pairs by rule from the database's reactions. Any PMIDs belong to those reactions, and may not test the pair.

ENTPD3 catalyses a step that follows the step catalysed by ATP5F1A [PMID 12110673]; ATP5F1B [PMID 12110673]; ATP5F1C [PMID 12110673]; ATP5F1D [PMID 12110673]; ATP5F1E [PMID 12110673]; ATP5MC1 [PMID 12110673]; ATP5MC2 [PMID 12110673]; ATP5MC3 [PMID 12110673]; ATP5ME [PMID 12110673]; ATP5MF [PMID 12110673]; ATP5MG [PMID 12110673]; ATP5PB [PMID 12110673]; ATP5PD [PMID 12110673]; ATP5PF [PMID 12110673]; ATP5PO [PMID 12110673]; ATP6V0A1 [PMID 9572882, 9916796, 10888887, 18157129, 18632794, 19113919]; ATP6V0B [PMID 9572882, 9916796, 10888887, 18157129, 18632794, 19113919]; ATP6V0C [PMID 9572882, 9916796, 10888887, 18157129, 18632794, 19113919]; ATP6V0D1 [PMID 9572882, 9916796, 10888887, 18157129, 18632794, 19113919]; ATP6V0E1 [PMID 9572882, 9916796, 10888887, 18157129, 18632794, 19113919]; ATP6V1A [PMID 9572882, 9916796, 10888887, 18157129, 18632794, 19113919]; ATP6V1B2 [PMID 9572882, 9916796, 10888887, 18157129, 18632794, 19113919]; ATP6V1C1 [PMID 9572882, 9916796, 10888887, 18157129, 18632794, 19113919]; ATP6V1D [PMID 9572882, 9916796, 10888887, 18157129, 18632794, 19113919]; ATP6V1E1 [PMID 9572882, 9916796, 10888887, 18157129, 18632794, 19113919].
ENTPD3 catalyses a step that follows the step catalysed by ATP6V1F [PMID 9572882, 9916796, 10888887, 18157129, 18632794, 19113919]; ATP6V1G1 [PMID 9572882, 9916796, 10888887, 18157129, 18632794, 19113919]; ATP6V1H [PMID 9572882, 9916796, 10888887, 18157129, 18632794, 19113919]; ATPAF1 [PMID 12110673]; ATPAF2 [PMID 12110673]; CA1; CA10; CA11; CA13; CA3; CA4; CA5A; CA5B; CA5BP1; CA6; CA7; CA8; CA9; CAT [PMID 10666617, 12872997]; GUK1 [PMID 8663313]; MT-ATP6 [PMID 12110673]; MT-ATP8 [PMID 12110673]; NADK [PMID 11594753]; NAXD [PMID 21994945]; NME1 [PMID 31912, 237878, 1968061, 3511062, 4380255, 8981046 and 4 more].
ENTPD3 catalyses a step that follows the step catalysed by NME2 [PMID 31912, 237878, 1968061, 3511062, 4380255, 8981046 and 4 more]; NME2P1; NME3 [PMID 31912, 237878, 1968061, 3511062, 4380255, 8981046 and 3 more]; NME4 [PMID 31912, 237878, 1968061, 3511062, 4380255, 8981046 and 4 more]; NME5 [PMID 31912, 237878, 1968061, 3511062, 4380255, 8981046 and 3 more]; NME6 [PMID 31912, 237878, 1968061, 3511062, 4380255, 8981046 and 3 more]; NME7 [PMID 31912, 237878, 1968061, 3511062, 4380255, 8981046 and 3 more]; NUDT10 [PMID 12121577]; NUDT11 [PMID 12121577]; NUDT5 [PMID 27257257]; PKLR [PMID 31912, 237878, 1968061, 3126495, 3511062, 4380255 and 4 more]; PKM [PMID 31912, 237878, 1854723, 1968061, 3511062, 4380255 and 4 more]; VDAC1; VDAC2; VDAC3; VPS9D1 [PMID 12110673].
ENTPD3 catalyses a step that precedes the step catalysed by AK1; AK2; AK3; AK4; AK5 [PMID 10215863]; AK7; AK8; AMPD1; AMPD2 [PMID 7646062, 15646034]; AMPD3; NT5C1A [PMID 8967393, 11133996]; NT5C1B; NT5C2 [PMID 692402, 6778226, 8955160, 9676430]; NT5C3A [PMID 692402, 6778226, 8955160, 9676430]; NT5E.
ENTPD3 controls consumption of ADP(3-); ATP(4-) [PMID 8955160, 9676430]; water [PMID 8955160, 9676430].
ENTPD3 controls production of adenosine 5'-monophosphate(2-).